probable major facilitator superfamily (MFS) transporter probable MFS transporter (PA4187); also called yaaU

Organism: Pseudomonas aeruginosa PAO1
Location: Cytoplasmic Membrane
General function: transport, transmembrane transport
Specific function: transporter activity, transmembrane transporter activity